Pathway figure: PI3K/AKT/mTOR pathway in GBM progression
Paper: Glioblastoma multiforme: insights into pathogenesis, key signaling pathways, and therapeutic strategies. Ashkan Pouyan, et al. Mol Cancer. 2025;24(NA). PMC11863469, F10
Possible Homo sapiens genes, matched automatically to the figure's text: EIF4E, MLST8, DEPTOR, PTEN, TSC1, TSC2, RHEB, BAD

Caption: The PI3K/AKT/mTOR pathway in GBM progression. This pathway plays a critical role in GBM progression. Elevated glucose levels increase the ATP/AMP ratio, inhibiting AMPK, which normally suppresses mTORC1. This inhibition activates mTORC1, driving protein synthesis, cell growth, and proliferation. RTKs activate PI3K, converting PIP2 to PIP3, which activates AKT, a central regulator of cell survival and growth. The loss of PTEN, a tumor suppressor, results in sustained AKT activation, leading to uncontrolled signaling. AKT promotes GBM cell survival by inhibiting apoptosis through the phosphorylation of targets such as BAD and GSK3. Under hypoxic conditions, HIF1 and VEGF interact with this pathway to enhance angiogenesis and metabolic adaptation, contributing to tumor aggressiveness. Inhibitors like TORIN and Rapalogs offer potential therapeutic strategies by targeting mTOR-dependent signaling in GBM
